Organism: Homo sapiens
Category: Drug Action

Compounds and other labels in the diagram:
Pentazocine

Pathway: Pentazocine Drug Metabolism Action Pathway (SMP0143097)